# Enasidenib mesylate (USAN)
KEGG drug D11044
Also called: Idhifa (TN)

Properties
  Formula: C19H17F6N7O. CH4SO3
  Exact mass: 569.1280
  Mol weight: 569.48

Efficacy
  Antineoplastic, Isocitrate dehydrogenase 2 inhibitor

Diseases
  Acute myeloid leukemia (IDH2 mutation positive)

Targets
  IDH2* [HSA_VAR:3418v1]

Pathways of the targets
  2-Oxocarboxylic acid metabolism (hsa01210)
  Biosynthesis of amino acids (hsa01230)
  Peroxisome (hsa04146)

Class
  Antineoplastic
  DG03328  Isocitrate dehydrogenase inhibitor

Classification
  Anatomical Therapeutic Chemical (ATC) classification > L ANTINEOPLASTIC AND IMMUNOMODULATING AGENTS > L01 ANTINEOPLASTIC AGENTS > L01X OTHER ANTINEOPLASTIC AGENTS > L01XM Isocitrate dehydrogenase (IDH) inhibitors > L01XM01 Enasidenib
  USP drug classification > Antineoplastics > Molecular Target Inhibitors > IDH2 Enzyme Inhibitors > Enasidenib
  Drug groups > Antineoplastic > DG03328  Isocitrate dehydrogenase inhibitor > DG02837  Enasidenib
  Target-based classification of drugs > Enzymes > Oxidoreductases (EC1) > Dehydrogenases > IDH2* [HSA_VAR:3418v1]
  New drug approvals in the USA [br08319.html] > New molecular entities and new therapeutic biological products
  New drug approvals in the USA, Europe and Japan [br08328.html] > Approval dates by FDA, EMA and PMDA
  Pharmacogenomic biomarkers [br08341.html] > Somatic variations in targeted cancer therapies

Comment
  ATC code: L01XM01
  Chemical structure group: DG02837
  Product (DG02837): D11044<US>

Cross-references
  CAS: 1650550-25-6
  PubChem: 355052578
